Relations of Homo sapiens OR10H3 in Comparative Toxicogenomics Database, through Pathway Commons
Gene-to-gene relations here were derived automatically, often by joining two papers through a shared chemical. They need not mean that one gene acts on the other.

OR10H3 is affected by CGP 52608 [PMID 28238834]; benzo[a]pyrene [PMID 27901495]; cadmium atom [PMID 24376830, 35301059].
OR10H3 is in a complex with RORA.